A compound

[Properties]
* Formula: C18H23NO4
* Exact mass: 317.1627
* Mol weight: 317.38

Name of this compound: Lycorenine
KEGG compound C08530

[Cross-references]
* CAS: 477-19-0
* PubChem: 10723
* KNApSAcK: C00001574
* NIKKAJI: J12.378A
